Organism: Homo sapiens

Subunits:
Conserved oligomeric Golgi complex subunit 1 (COG1, UniProt Q8WTW3). Required for normal Golgi function.
Conserved oligomeric Golgi complex subunit 2 (COG2, UniProt Q14746). Required for normal Golgi morphology and function.
Conserved oligomeric Golgi complex subunit 3 (COG3, UniProt Q96JB2). Involved in ER-Golgi transport.
Conserved oligomeric Golgi complex subunit 4 (COG4, UniProt Q9H9E3). Required for normal Golgi function. Plays a role in SNARE-pin assembly and Golgi-to-ER retrograde transport via its interaction with SCFD1.
Conserved oligomeric Golgi complex subunit 5 (COG5, UniProt Q9UP83). Required for normal Golgi function.
Conserved oligomeric Golgi complex subunit 6 (COG6, UniProt Q9Y2V7). Required for normal Golgi function.
Conserved oligomeric Golgi complex subunit 7 (COG7, UniProt P83436). Required for normal Golgi function.
Conserved oligomeric Golgi complex subunit 8 (COG8, UniProt Q96MW5). Required for normal Golgi function.

Enzyme or complex: COG complex